Pathway figure: EPSs activate angiogenic pathways
Paper: The Role of Microbial Exopolysaccharides in Preventing and Treating Cardiovascular Diseases. Enrique A. Sanhueza-Carrera, et al. Microorganisms. 2025 Jul;13(7). PMC12299704, F3
Text mining of the figure suggests these Homo sapiens genes: MTOR, ELK1, KLF2, EGR2, NR4A2, HDAC5

Caption: EPSs activate angiogenic pathways. After binding VEGFR (vascular endothelial growth factor receptor) and FGFR (fibroblast growth factor receptor), EPSs initiate downstream pathways that converge on the modulation of transcription factors and the expression of genes involved in endothelial cell function and vessel formation. Several EPSs can interact with VEGFR-2, triggering the activation of the SOS response, which stimulates the Ras-MEK-ERK cascade. ERK1/2 activates transcription factors, such as Elk-1, leading to the expression of immediate–early genes, including c-jun and c-fos. This activation promotes the proliferation and differentiation of endothelial cells. Parallel signaling through p38 MAPK also contributes to transcriptional activation and cell survival. Glucan-type EPSs engage VEGFR and activate the PI3K-Akt-mTOR signaling pathway. Akt phosphorylation leads to mTOR activation, which promotes cell growth and modulates the activity of NF-κB and AP-1, thereby facilitating the transcription of genes involved in angiogenesis. Sulfated EPSs interact with FGFR, initiating a Ras-dependent cascade that activates MEK and subsequently ERK1/2. In the cytoplasm, ERK1/2 phosphorylates HDAC5 (histone deacetylase 5), leading to its inactivation and allowing the transcription factor MEF2 (myocyte enhancer factor 2). MEF2 promotes the expression of specific target genes critical for endothelial cell migration, differentiation, and vascular remodeling
